SRF: a seriously responsible factor in cardiac development and disease
SRF: a seriously responsible factor in cardiac development and disease. Anushka Deshpande, et al. J Biomed Sci. 2022;29:38. PMC9185982, F6

Molecular mechanisms of SRF signal transduction. Multiple signaling pathways exhibit an effect on SRF transcriptional activation. TCF-mediated activation is mediated by a mitogen stimulus through the Ras-Raf-MAPK pathway, which leads to the activation of SRF-mediated cell proliferation- and differentiation-related genes. In calcium signaling, NFAT is dephosphorylated by the phosphatase Calcineurin, which facilitates NFAT nuclear localization, suggesting firm binding of MyocD-SRF, which mediates transcriptional activation. Additionally, calcium signaling activates Ca2+/calmodulin protein kinase, which further activates histone acetyltransferases, thereby facilitating MYOCD-SRF activation; this interaction is inhibited by multiple other factors, such as KLF4, HOP, and HDAC4, with the nuclear localization of HDAC4 inhibiting SRF-mediated transcription. Homeobox protein (HOP) has been known to inhibit the myocardin-SRF interaction, inhibiting transcriptional inactivation. Reports have also shown that Elk1 (a member of the Ets family of transcription factors) competes with MYOCD to competitively bind to SRF, affecting SRF-induced transcription. In addition, multiple receptors, such as G protein-coupled receptors (GPCRs), focal adhesions, receptor tyrosine kinases, and TGF-β, influence SRF transcription via the RhoA-Actin-MRTF signaling cascade. Smad3 activation via TGF-β signaling inhibits MRTF nuclear translocation and ubiquitin-mediated degradation of MRTF via the Smad3 and GSK3β axes. Multiple other molecules, such as dysbindin, myozap, and Rnd1, have been known to affect SRF signaling via the Rho-A-MRTF-SRF axis. MRTF in its active form is transported from the cytoplasm to the nucleus to induce SRF activation. Monomeric G-actin binds and inactivates MRTF, which is retained in the cytoplasm in the inactive actin-bound state. Thus, actin treadmilling controls MRTF-mediated SRF transcriptional activity. Furthermore, STARS can activate MRTF-SRF by controlling G- to -F actin polymerization. Ras, rat sarcoma; Raf, rapidly accelerated fibrosarcoma; Rac, Ras-related C3 botulinum toxin substrate; cdc42, cell division control protein 42; JNK, c-Jun N-terminal kinase; TCF, ternary complex factor; SRF, serum response factor; Ca2+, calcium, NFAT, nuclear factor of activated T cells; HOP, homeobox proteins; CaMKIV, calcium calmodulin-dependent protein kinase 4; HAT, histone acetyl transferases; MyocD, myocardin; KLF4, Kruppel-like facto 4; HDAC4, histone deacetylase 4; GPCR, G protein-coupled receptor; RTK, receptor tyrosine kinase; TGF-β, transforming growth factor-beta; GEFs, guanine nucleotide-exchange factors; ROCK, Rho-associated protein kinases; RhoA, Ras homolog family member A; LIMK, LIM kinase, STARS: striated muscle activators of Rho signaling; MRTF, myocardin-related transcription factor; GSK3β, glycogen synthase kinase 3 beta; ABLIM, actin binding LIM; TRIM24, tripartite motif containing 24; TRIM32, tripartite motif-containing 32; and P, phosphorylation

Automatic matches of the figure's words to Homo sapiens gene names (unchecked): SRF, TRIM24, MYOCD, TRIM32, KLF4, HDAC4, RND1, RHOA, SMAD3, GSK3B, CTNNB1
